# Signal peptidase complex, SEC11C variant
Type: complex
Organism: Homo sapiens
Identifier: SIGNOR-C581
Members: SEC11C, SPCS2, SPCS1, SPCS3

Curated causal relations that act on it:
- SEC11C (Signal peptidase complex catalytic subunit SEC11C) is a component of Signal peptidase complex, SEC11C variant (complex).
  Evidence (PMID 34388369; Homo sapiens): The human SPC comprises the accessory proteins SPC12 (SPCS1), SPC22/23 (SPCS3), and SPC25 (SPCS2) and the two proteolytic subunits SEC11A (SPC18) and SEC11C (SPC21). The signal peptidase complex (SPC) is an essential membrane complex in the endoplasmic reticulum (ER), where it removes signal peptides (SPs) from a large variety of secretory pre-proteins with exquisite specificity.
- SPCS1 (Signal peptidase complex subunit 1) is a component of Signal peptidase complex, SEC11C variant (complex).
  Evidence (PMID 34388369; Homo sapiens): The human SPC comprises the accessory proteins SPC12 (SPCS1), SPC22/23 (SPCS3), and SPC25 (SPCS2) and the two proteolytic subunits SEC11A (SPC18) and SEC11C (SPC21). The signal peptidase complex (SPC) is an essential membrane complex in the endoplasmic reticulum (ER), where it removes signal peptides (SPs) from a large variety of secretory pre-proteins with exquisite specificity.
- SPCS2 (Signal peptidase complex subunit 2) is a component of Signal peptidase complex, SEC11C variant (complex).
  Evidence (PMID 34388369; Homo sapiens): The human SPC comprises the accessory proteins SPC12 (SPCS1), SPC22/23 (SPCS3), and SPC25 (SPCS2) and the two proteolytic subunits SEC11A (SPC18) and SEC11C (SPC21). The signal peptidase complex (SPC) is an essential membrane complex in the endoplasmic reticulum (ER), where it removes signal peptides (SPs) from a large variety of secretory pre-proteins with exquisite specificity.
- SPCS3 (Signal peptidase complex subunit 3) is a component of Signal peptidase complex, SEC11C variant (complex).
  Evidence (PMID 34388369; Homo sapiens): The human SPC comprises the accessory proteins SPC12 (SPCS1), SPC22/23 (SPCS3), and SPC25 (SPCS2) and the two proteolytic subunits SEC11A (SPC18) and SEC11C (SPC21). The signal peptidase complex (SPC) is an essential membrane complex in the endoplasmic reticulum (ER), where it removes signal peptides (SPs) from a large variety of secretory pre-proteins with exquisite specificity.